SynGO synapse annotation of Clmp
Organism: Mus musculus
Type: Gene Ontology causal activity model
Rationale: Figure 2: Subcellular fractionation patterns of Clmp protein in the rat brain showed Clmp is enriched in synaptic, but not PSD, fractions. In HEK293T cells, co-immunoprecipitation of Clmp and PSD-95 (DLG4) showed these proteins do not form a complex (Clmp relatives like IgSF11 are known to interact with PSD-95). Clmp does not have a functional PDZ-binding motif. Figure 3: "Clmp deletion leads to changes in AMPAR, KAR, and NMDAR mEPSCs in Clmp-/- CA3 neurons; increased frequency and amplitude of AMPAR mEPSCs, increased frequency, amplitude, and decay time constant of KAR mEPSCs, and decreased frequency of NMDAR mEPSCs." Figure 5: Extracellular and cytoplasmic regions of Clmp interact with AMPARs and KARs. Figure 6: "However, we detected no genotype difference in LTP at MF-CA3 synapses (Figures 6H,I) or post-tetanic potentiation (PTP) (Figure 6J) of excitatory synaptic transmission at MF-CA3 synapses, as validated by the inhibition of synaptic transmission by the group II mGluR agonist DCG-IV (Figure 6K) and high paired-pulse ratios (Figure 6L). Together, these results suggest that Clmp does not affect presynaptic function or synaptic plasticity at MF-CA3 synapses." Figure 7: Increased extrasynaptic KAR currents and decreased extrasynaptic NMDAR currents in Clmp-/- hippocampal CA3 neurons.. Experimental description: M&M: "The Clmp-/- mice used in the present study were originally generated by Genentech, Inc. (Tang et al., 2010)." antibody: "Peptides containing mouse Clmp (aa 345-373) were used to immunize guinea pigs (2090). The specificity of anti-Clmp antibodies (2090) was confirmed by immunoblot experiments using Clmp-/- whole-brain lysates."

Annotated activities:
1. activity of Clmp [PMID 33408624]
   part of: postsynaptic modulation of chemical synaptic transmission [PMID 33408624]

Gene products: Clmp